Curated chemical-gene interactions, Comparative Toxicogenomics Database
Organism: Mus musculus

Effects on cell and tissue processes:
- [8-((4-chlorophenyl)thio)cyclic-3',5'-AMP results in increased bile acid secretion] which results in increased secretion of the compound, in Hepatocytes, Cells, Cultured (PMID 27160211)
- [Taurocholic Acid results in increased bile acid secretion] which results in increased secretion of the compound, in Hepatocytes, Cells, Cultured (PMID 27160211)
- [senecionine affects canalicular bile acid transport] which results in decreased transport of the compound, in Liver (PMID 31606820)

Compound: cholyl-lysylfluorescein (MeSH C072313)
